Valine Leucine and Isoleucine Metabolism in an organism that the file does not name
Subsystem of OptFlux repository model iMG746, a genome-scale metabolic model of an organism that the file does not name. It holds 24 reactions and 25 genes.

reaction | equation | compartment | EC | gene rule | PMID
acetolactate synthase | H + 2 Pyruvate => S-2-Acetolactate + CO2 | cytoplasm | 2.2.1.6 | (Mbar_A0210 or Mbar_A0219) and (Mbar_A0218 or Mbar_A0428 or Mbar_A0438 or Mbar_A2541) | -
ketol acid reductoisomerase 2 3 dihydroxy 3 methylbutanoate | R-2-3-Dihydroxy-3-methylbutanoate + Nicotinamide-adenine-dinucleotide-phosphate <=> S-2-Acetolactate + H + Nicotinamide-adenine-dinucleotide-phosphate--reduced | cytoplasm | 1.1.1.383, 1.1.1.86 | Mbar_A0220 | -
(R)-2,3-Dihydroxy-3-methylbutanoate:NADP+ oxidoreductase | R-2-3-Dihydroxy-3-methylbutanoate + Nicotinamide-adenine-dinucleotide-phosphate <=> H + Nicotinamide-adenine-dinucleotide-phosphate--reduced + 3-Hydroxy-3-methyl-2-oxobutanoic acid | cytoplasm | - | Mbar_A0220 | -
(R)-2,3-Dihydroxy-3-methylpentanoate:NADP+ oxidoreductase | R-2-3-Dihydroxy-3-methylpentanoate + Nicotinamide-adenine-dinucleotide-phosphate <=> H + Nicotinamide-adenine-dinucleotide-phosphate--reduced + (R)-3-Hydroxy-3-methyl-2-oxopentanoate | cytoplasm | - | Mbar_A0220 | -
(S)-2-Aceto-2-hydroxybutanoate:NADP+ oxidoreductase (isomerizing) | (R)-3-Hydroxy-3-methyl-2-oxopentanoate <=> S-2-Aceto-2-hydroxybutanoate | cytoplasm | - | Mbar_A0220 | -
(S)-2-Aceto-2-hydroxybutanoate pyruvate-lyase (carboxylating) | 2-Oxobutanoate + 2-Hydroxyethyl-ThPP <=> S-2-Aceto-2-hydroxybutanoate + Thiamine-diphosphate | cytoplasm | - | (Mbar_A0218 or Mbar_A0428 or Mbar_A0438 or Mbar_A2541) and (Mbar_A0210 or Mbar_A0219) | -
pyruvate:thiamin diphosphate acetaldehydetransferase | H + Pyruvate + Thiamine-diphosphate => CO2 + 2-Hydroxyethyl-ThPP | cytoplasm | - | Mbar_A0219 and (Mbar_A0218 or Mbar_A0428 or Mbar_A2541) | -
2-Acetolactate pyruvate-lyase (carboxylating) | Pyruvate + 2-Hydroxyethyl-ThPP => S-2-Acetolactate + Thiamine-diphosphate | cytoplasm | - | (Mbar_A0428 or Mbar_A0438 or Mbar_A2541) and (Mbar_A0210 or Mbar_A0219) | -
dihydroxy acid dehydratase 2 3 dihydroxy 3 methylbutanoate | R-2-3-Dihydroxy-3-methylbutanoate => 3-Methyl-2-oxobutanoate + H2O | cytoplasm | 4.2.1.9 | Mbar_A2069 or Mbar_A2284 | -
2 isopropylmalate synthase | 3-Methyl-2-oxobutanoate + Acetyl-CoA + H2O => 3-Carboxy-3-hydroxy-4-methylpentanoate + Coenzyme-A + H | cytoplasm | 2.3.3.13 | Mbar_A0942 or Mbar_A2192 or Mbar_A0624 | -
2 isopropylmalate hydratase | 2-Isopropylmaleate + H2O <=> 3-Carboxy-3-hydroxy-4-methylpentanoate | cytoplasm | 4.2.1.33 | (Mbar_A0244 or Mbar_A1338 or Mbar_A2270) and (Mbar_A1961 or Mbar_A2167) | -
(R)-2-Methylmalate synthetase | Acetyl-CoA + H2O + Pyruvate <=> Coenzyme-A + H + (R)-2-Methylmalate; | cytoplasm | - | Mbar_A0217 | -
valine transaminase | 2-Oxoglutarate + L-Valine <=> 3-Methyl-2-oxobutanoate + L-Glutamate | cytoplasm | 2.6.1.42, 2.6.1.6 | Mbar_A0576 | -
isoleucine transaminase | 2-Oxoglutarate + L-Isoleucine <=> S-3-Methyl-2-oxopentanoate + L-Glutamate | cytoplasm | 2.6.1.42 | Mbar_A0576 | -
leucine transaminase | 2-Oxoglutarate + L-Leucine <=> 4-Methyl-2-oxopentanoate + L-Glutamate | cytoplasm | 2.6.1.42, 2.6.1.6, 2.6.1.67 | Mbar_A0576 | -
Dihydroxy acid dehydratase 2 3 dihydroxy 3 methylpentanoate | R-2-3-Dihydroxy-3-methylpentanoate => S-3-Methyl-2-oxopentanoate + H2O | cytoplasm | 4.2.1.9 | Mbar_A2069 or Mbar_A2284 | -
Isoleucyl tRNA synthetase | ATP + L-Isoleucine + tRNA-Ile => AMP + L-Isoleucyl-tRNA-Ile + Diphosphate | cytoplasm | 6.1.1.5 | Mbar_A3613 | -
3 isopropylmalate dehydrogenase | 3-Carboxy-2-hydroxy-4-methylpentanoate + Nicotinamide-adenine-dinucleotide => 3-Carboxy-4-methyl-2-oxopentanoate + H + Nicotinamide-adenine-dinucleotide--reduced | cytoplasm | 1.1.1.85 | Mbar_A1339 | -
2 Oxo 4 methyl 3 carboxypentanoate decarboxylation | 3-Carboxy-4-methyl-2-oxopentanoate + H => 4-Methyl-2-oxopentanoate + CO2 | cytoplasm | 1.1.1.85 | - | -
(S)-Methylmalonate semialdehyde:NAD+ oxidoreductase | H2O + Nicotinamide-adenine-dinucleotide + (S)-Methylmalonate semialdehyde <=> 2 H + Nicotinamide-adenine-dinucleotide--reduced + Methylmalonate | cytoplasm | - | Mbar_A2387 | -
3-Hydroxy-2-methylpropanoate:NAD+ oxidoreductase | Nicotinamide-adenine-dinucleotide + 3-Hydroxy-2-methylpropanoate <=> H + Nicotinamide-adenine-dinucleotide--reduced + (S)-Methylmalonate semialdehyde | cytoplasm | - | Mbar_A2468 | -
3 isopropylmalate dehydratase | 3-Carboxy-2-hydroxy-4-methylpentanoate <=> 2-Isopropylmaleate + H2O | cytoplasm | 4.2.1.33 | (Mbar_A0244 or Mbar_A1338 or Mbar_A2270) and (Mbar_A1961 or Mbar_A2167) | -
Leucyl tRNA synthetase | ATP + L-Leucine + tRNA-Leu => AMP + L-Leucyl-tRNA-Leu + Diphosphate | cytoplasm | 6.1.1.4 | Mbar_A2048 | -
Valyl tRNA synthetase | ATP + tRNA-Val + L-Valine => AMP + Diphosphate + L-Valyl-tRNA-Val | cytoplasm | 6.1.1.9 | Mbar_A1976 | -

Genes: Mbar_A0210, Mbar_A0219, Mbar_A0218, Mbar_A0428, Mbar_A0438, Mbar_A2541, Mbar_A2069, Mbar_A2284, Mbar_A0576, Mbar_A3613, Mbar_A1339, Mbar_A0244, Mbar_A1338, Mbar_A2270, Mbar_A1961, Mbar_A2167, Mbar_A0942, Mbar_A2192, Mbar_A0624, Mbar_A0220, Mbar_A2048, Mbar_A1976, Mbar_A0217, Mbar_A2387, Mbar_A2468